Methanogenesis from CO(2) in Methanococcoides burtonii (strain DSM 6242 / NBRC 107633 / OCM 468 / ACE-M)

Class: One-carbon metabolism

Sub-pathway: 5,10-methenyl-5,6,7,8-tetrahydromethanopterin from CO(2)
Step 2 of 3: Formylmethanofuran--tetrahydromethanopterin formyltransferase, gene ftr (Mbur_1728), UniProt Q12VA6, EC 2.3.1.101
  N-formylmethanofuran + 5,6,7,8-tetrahydromethanopterin + H(+) = N(5)-formyl-5,6,7,8-tetrahydromethanopterin + methanofuran [RHEA:18061]
  Location: Cytoplasm
  Function: Catalyzes the reversible transfer of a formyl group from formylmethanofuran (formyl-MFR) to tetrahydromethanopterin (H(4)MPT) to produce 5-formyl tetrahydromethanopterin (5-formyl-H(4)MPT) and methanofuran (MFR).
  Evidence for the pathway: by sequence model
